inositol-hexakisphosphate 5-kinase
Rhea reaction RHEA:12793

Enzyme classification: EC 2.7.4.21, inositol-hexakisphosphate 5-kinase
Equation: 1D-myo-inositol hexakisphosphate + ATP = 5-diphospho-1D-myo-inositol 1,2,3,4,6-pentakisphosphate + ADP
Left side:
- 1D-myo-inositol hexakisphosphate [myo-inositol hexakisphosphate(12−)]: CHEBI:58130; formula C6H6O24P6, charge -12; SMILES O=P([O-])([O-])O[C@H]1[C@H](OP(=O)([O-])[O-])[C@@H](OP(=O)([O-])[O-])[C@H](OP(=O)([O-])[O-])[C@@H](OP(=O)([O-])[O-])[C@H]1OP(=O)([O-])[O-]
- ATP [ATP(4−)]: CHEBI:30616; formula C10H12N5O13P3, charge -4; SMILES Nc1ncnc2c1ncn2[C@@H]1O[C@H](COP(=O)([O-])OP(=O)([O-])OP(=O)([O-])[O-])[C@@H](O)[C@H]1O
Right side:
- 5-diphospho-1D-myo-inositol 1,2,3,4,6-pentakisphosphate [5-diphospho-1D-myo-inositol pentakisphosphate(13−)]: CHEBI:58628; formula C6H6O27P7, charge -13; SMILES O=P([O-])([O-])O[C@H]1[C@@H](OP(=O)([O-])[O-])[C@H](OP(=O)([O-])[O-])[C@@H](OP(=O)([O-])OP(=O)([O-])[O-])[C@H](OP(=O)([O-])[O-])[C@H]1OP(=O)([O-])[O-]
- ADP [ADP(3−)]: CHEBI:456216; formula C10H12N5O10P2, charge -3; SMILES Nc1ncnc2c1ncn2[C@@H]1O[C@H](COP(=O)([O-])OP(=O)([O-])[O-])[C@@H](O)[C@H]1O
Reaction SMILES (left to right): O=P([O-])([O-])O[C@H]1[C@H](OP(=O)([O-])[O-])[C@@H](OP(=O)([O-])[O-])[C@H](OP(=O)([O-])[O-])[C@@H](OP(=O)([O-])[O-])[C@H]1OP(=O)([O-])[O-].NC1=NC=NC2=C1N=CN2[C@@H]1O[C@H](COP(=O)([O-])OP(=O)([O-])OP(=O)([O-])[O-])[C@@H](O)[C@H]1O>>O=P([O-])([O-])O[C@H]1[C@@H](OP(=O)([O-])[O-])[C@H](OP(=O)([O-])[O-])[C@@H](OP(=O)([O-])OP(=O)([O-])[O-])[C@H](OP(=O)([O-])[O-])[C@H]1OP(=O)([O-])[O-].NC1=NC=NC2=C1N=CN2[C@@H]1O[C@H](COP(=O)([O-])OP(=O)([O-])[O-])[C@@H](O)[C@H]1O
Status: approved, chemically balanced.
Gene Ontology function: GO:0000832 inositol hexakisphosphate 5-kinase activity
Cross-references: MetaCyc 2.7.1.152-RXN; Reactome R-HSA-1855207.4; Reactome R-HSA-1855227.3; KEGG R05799

Enzymes curated in Swiss-Prot (13 proteins, 7 organisms):
- Glycine max (Soybean) (Glycine hispida): ITPK1, Inositol-tetrakisphosphate 1-kinase 1 (A7X657; physiological direction left-to-right; experimental; PMID:35635723); ITPK2, Inositol-tetrakisphosphate 1-kinase 2 (A7X665; physiological direction left-to-right; experimental; PMID:35635723)
- Homo sapiens (Human): IP6K1, Inositol hexakisphosphate kinase 1 (Q92551; by similarity); IP6K3, Inositol hexakisphosphate kinase 3 (Q96PC2; experimental; PMID:11502751, PMID:34381031); IP6K2, Inositol hexakisphosphate kinase 2 (Q9UHH9; experimental; PMID:10574768, PMID:30624931)
- Mus musculus (Mouse): Ip6k1, Inositol hexakisphosphate kinase 1 (Q6PD10; experimental; PMID:10574768); Ip6k2, Inositol hexakisphosphate kinase 2 (Q80V72); Ip6k3, Inositol hexakisphosphate kinase 3 (Q8BWD2; by similarity)
- Oryctolagus cuniculus (Rabbit): IP6K2, Inositol hexakisphosphate kinase 2 (Q95221; experimental; PMID:10567691)
- Zea mays (Maize): ITPK1, Inositol-tetrakisphosphate 1-kinase 1 (Q84Y01; physiological direction left-to-right; experimental; PMID:35635723)
- Rattus norvegicus (Rat): Ip6k1, Inositol hexakisphosphate kinase 1 (Q9ESM0; by similarity); Ip6k2, Inositol hexakisphosphate kinase 2 (Q9R0U1)
- Saccharomyces cerevisiae (strain ATCC 204508 / S288c) (Baker's yeast): KCS1, Inositol hexakisphosphate kinase 1 (Q12494)

Literature: PMID:18355727, PMID:35635723, PMID:17702752, PMID:21222653, PMID:17690096, PMID:11502751, PMID:17412958
